2-Alkylmalic acid (cpd17452) in ModelSEED biochemistry

formula C4H3O5R, charge -2; SMILES *C(O)(CC(=O)[O-])C(=O)[O-]

KEGG C17263

Formed in:
- H2O + Acetyl-CoA + 2-Oxo acid <=> CoA + H+ + 2-Alkylmalic acid (rxn14351, EC 2.3.3.-)
Consumed in:
- 2-Alkylmalic acid <=> 3-Alkylmalic acid (rxn14137, EC 5.4.4.-)